Caption: Possible mechanism of DNX in the treatment of FS by inhibiting neuroinflammation via regulating FXR and GABA pathway and gut microbiota
Paper: Arisaema cum Bile Mitigate Febrile Seizure in Rats via Inhibition of Neuroinflammation, Regulation of FXR and GABA Signaling Pathway. Xu Wu, et al. J Inflamm Res. 2025;18(NA). PMC12170816, F9
Pathway figure: Arisaema cum Bile Mitigate Febrile Seizure in Rats via Inhibition of Neuroinflammation, Regulation of FXR and GABA Signaling Pathway
